Pathway: pentose phosphate pathway
Organism: Haemophilus influenzae (strain ATCC 51907 / DSM 11121 / KW20 / Rd)

Class: Carbohydrate degradation

Member: Transketolase, gene tktA (HI_1023), UniProt P43757, EC 2.2.1.1
  D-sedoheptulose 7-phosphate + D-glyceraldehyde 3-phosphate = aldehydo-D-ribose 5-phosphate + D-xylulose 5-phosphate [RHEA:10508] PMID:38767928
  Cofactors: Mg(2+), Ca(2+), Mn(2+), Co(2+), thiamine diphosphate
  Evidence for the pathway: curator inference

Sub-pathway: D-ribose 5-phosphate from D-ribulose 5-phosphate (non-oxidative stage)
Step 1 of 1: Ribose-5-phosphate isomerase A, gene rpiA (HI_0464), UniProt P44725, EC 5.3.1.6
  aldehydo-D-ribose 5-phosphate = D-ribulose 5-phosphate [RHEA:14657]
  Function: Catalyzes the reversible conversion of ribose-5-phosphate to ribulose 5-phosphate.
  Evidence for the pathway: by sequence model

Sub-pathway: D-glyceraldehyde 3-phosphate and beta-D-fructose 6-phosphate from D-ribose 5-phosphate and D-xylulose 5-phosphate (non-oxidative stage)
Step 2 of 3: Transaldolase, gene tal (HI_1125), UniProt P45055, EC 2.2.1.2
  D-sedoheptulose 7-phosphate + D-glyceraldehyde 3-phosphate = D-erythrose 4-phosphate + beta-D-fructose 6-phosphate [RHEA:17053]
  Location: Cytoplasm
  Function: Transaldolase involved in the non-oxidative phase in the pentose phosphate pathway. Catalyzes the reversible conversion of sedoheptulose-7-phosphate and D-glyceraldehyde 3-phosphate into erythrose-4-phosphate and beta-D-fructose 6-phosphate. Transaldolase is important for the balance of metabolites in the pentose-phosphate pathway.
  Evidence for the pathway: by sequence model

Sub-pathway: D-ribulose 5-phosphate from D-glucose 6-phosphate (oxidative stage)
Step 1 of 3: Glucose-6-phosphate 1-dehydrogenase, gene zwf (HI_0558), UniProt P44311, EC 1.1.1.49
  D-glucose 6-phosphate + NADP(+) = 6-phospho-D-glucono-1,5-lactone + NADPH + H(+) [RHEA:15841]
  Evidence for the pathway: by sequence model
Step 2 of 3: 6-phosphogluconolactonase, gene pgl (HI_0556), UniProt Q57039, EC 3.1.1.31
  6-phospho-D-glucono-1,5-lactone + H2O = 6-phospho-D-gluconate + H(+) [RHEA:12556]
  Function: Hydrolysis of 6-phosphogluconolactone to 6-phosphogluconate.
Step 3 of 3: 6-phosphogluconate dehydrogenase, decarboxylating, gene gnd (HI_0553), UniProt P43774, EC 1.1.1.44
  6-phospho-D-gluconate + NADP(+) = D-ribulose 5-phosphate + CO2 + NADPH [RHEA:10116]
  Evidence for the pathway: by similarity
